Organism: Escherichia fergusonii (strain ATCC 35469 / DSM 13698 / CCUG 18766 / IAM 14443 / JCM 21226 / LMG 7866 / NBRC 102419 / NCTC 12128 / CDC 0568-73)

Sub-pathway: precorrin-2 from uroporphyrinogen III
Step 1 of 1: Siroheme synthase, gene cysG (EFER_3340), UniProt B7LS75, EC 2.1.1.107, 1.3.1.76, 4.99.1.4
  uroporphyrinogen III + 2 S-adenosyl-L-methionine = precorrin-2 + 2 S-adenosyl-L-homocysteine + H(+) [RHEA:32459]
  precorrin-2 + NAD(+) = sirohydrochlorin + NADH + 2 H(+) [RHEA:15613]
  siroheme + 2 H(+) = sirohydrochlorin + Fe(2+) [RHEA:24360]
  Evidence for the pathway: by sequence model

Sub-pathway: sirohydrochlorin from precorrin-2
Step 1 of 1: Siroheme synthase, gene cysG (EFER_3340), UniProt B7LS75, EC 2.1.1.107, 1.3.1.76, 4.99.1.4
  uroporphyrinogen III + 2 S-adenosyl-L-methionine = precorrin-2 + 2 S-adenosyl-L-homocysteine + H(+) [RHEA:32459]
  precorrin-2 + NAD(+) = sirohydrochlorin + NADH + 2 H(+) [RHEA:15613]
  siroheme + 2 H(+) = sirohydrochlorin + Fe(2+) [RHEA:24360]
  Evidence for the pathway: by sequence model

Sub-pathway: siroheme from sirohydrochlorin
Step 1 of 1: Siroheme synthase, gene cysG (EFER_3340), UniProt B7LS75, EC 2.1.1.107, 1.3.1.76, 4.99.1.4
  uroporphyrinogen III + 2 S-adenosyl-L-methionine = precorrin-2 + 2 S-adenosyl-L-homocysteine + H(+) [RHEA:32459]
  precorrin-2 + NAD(+) = sirohydrochlorin + NADH + 2 H(+) [RHEA:15613]
  siroheme + 2 H(+) = sirohydrochlorin + Fe(2+) [RHEA:24360]
  Evidence for the pathway: by sequence model

Pathway: siroheme biosynthesis (porphyrin-containing compound metabolism) in Escherichia fergusonii (strain ATCC 35469 / DSM 13698 / CCUG 18766 / IAM 14443 / JCM 21226 / LMG 7866 / NBRC 102419 / NCTC 12128 / CDC 0568-73).
